Curated chemical-gene interactions, Comparative Toxicogenomics Database
Organism: organism not stated

The compound results in decreased activity of protein:
- CDK9 (PMID 15039284)

The compound results in increased susceptibility to protein:
- TNF (PMID 12842827)

Interactions in context:
- the compound inhibits the reaction [TNF protein results in increased activity of RELA protein] (PMID 12842827)
- the compound inhibits the reaction [[TNF protein results in increased activity of RELA protein] which results in increased expression of SOD2 mRNA] (PMID 12842827)

Compound: Dichlororibofuranosylbenzimidazole (MeSH D004004)
